Caption: Specific gaps in the COPD care pathway addressed by the proposed quality standards. COPD chronic obstructive pulmonary disease
Paper: Quality Standard Position Statements for Health System Policy Changes in Diagnosis and Management of COPD: A Global Perspective. Mohit Bhutani, et al. Adv Ther. 2022;39(6):2302-2322. PMC9047462, F2
Pathway figure: Quality Standard Position Statements for Health System Policy Changes in Diagnosis and Management of COPD: A Global Perspective
